Pathway analysis
Acrolein Decreases Endothelial Cell Migration and Insulin Sensitivity Through Induction of let-7a. Timothy E. O'Toole, et al. Toxicol Sci. 2014 Aug 1;140(2):271-282. PMC4176051, FIG. 2

Pathway analysis. Illustrated are selected, altered miRNAs (trapezoids) and their predicted targets which are involved in the regulation of cell morphology, cell cycle, and cell growth.

Possible Homo sapiens genes, matched automatically to the figure's text: CALML4, CRB3, MYBPC3, SLC39A1, CREG1, SGCA, GFPT1, MYOF, COL9A1, TP53, E2F8, NDRG2
